# acer1, alkaline ceramidase 1 (Danio rerio)

Lipid-related gene in the LIPID MAPS Proteome Database (LMP011940). Gene ID 550266. UniProt Q568I2.

Synonyms: asah3; zgc:110285
GO function: hydrolase activity, acting on carbon-nitrogen (but not peptide) bonds, in linear amides (IEA)
GO process: ceramide metabolic process (IEA)
GO component: integral component of membrane (IEA)
Domains: Ceramidase